VPS39: pathway-derived functional interactions
Reactome functional interaction network. Organism: Homo sapiens.

VPS39 is functionally linked, without direction, to [same complex] VPS11, VPS16, VPS18, VPS33A, VPS33B, VPS41, VPS45.